Regulon: nagC regulon
Species: Escherichia coli str. K-12 substr. MG1655
Database: Abasy Atlas
Regulator gene: b0676, DNA-binding transcriptional dual regulator NagC

Activated targets (1):
- fimB (b4312), regulator for fimA: strong evidence

Repressed targets (32):
- nanM (b4310), N-acetylneuraminate mutarotase: strong evidence
- nanC (b4311), N-acetylneuraminic acid outer membrane channel: strong evidence
- ydeP (b1501), acid resistance protein: strong evidence
- ydeM (b1497), predicted anaerobic sulfatase maturation enzyme: strong evidence
- ydeN (b1498), putative sulfatase: strong evidence
- creA (b4397), conserved protein: strong evidence
- creB (b4398), CreB transcriptional regulator: strong evidence
- creC (b4399), CreC: strong evidence
- creD (b4400), predicted inner membrane protein: strong evidence
- nanS (b4309), probable 9-O-acetyl-N-acetylneuraminate esterase: strong evidence
- chiZ, ncRNA: strong evidence
- galP (b2943), galactose:H+ symporter: strong evidence
- chiP (b0681), chitobiose outer membrane porin: strong evidence
- dinI (b1061), DNA damage-inducible protein I: strong evidence
- nagE (b0679), NagE: strong evidence
- nagB (b0678), glucosamine-6-phosphate deaminase: strong evidence
- nagC (b0676), NagC DNA-binding transcriptional dual regulator: strong evidence
- nagA (b0677), N-acetylglucosamine-6-phosphate deacetylase: strong evidence
- umpH (b0675), UMP phosphatase: strong evidence
- chbG (b1733), chito-oligosaccharide mono-deacetylase: strong evidence
- manX (b1817), mannose PTS permease - ManX subunit: strong evidence
- manY (b1818), mannose PTS permease - ManY subunit: strong evidence
- manZ (b1819), mannose PTS permease - ManZ subunit: strong evidence
- ptsI (b2416), PtsI: strong evidence
- ptsH (b2415), HPr: strong evidence
- chbB (b1738), chitobiose PTS permease - ChbB subunit: strong evidence
- crr (b2417), Enzyme IIAGlc; Crr: strong evidence
- chbF (b1734), monoacetylchitobiose-6-phosphate hydrolase: strong evidence
- chbC (b1737), chitobiose PTS permease - ChbC subunit: strong evidence
- chbA (b1736), chitobiose PTS permease - ChbA subunit: strong evidence
- chbR (b1735), ChbR DNA-binding transcriptional dual regulator: strong evidence
- ybfN (b0682), predicted lipoprotein: strong evidence

Targets with both effects (2):
- glmU (b3730), GlmU: strong evidence
- glmS (b3729), GlmS: strong evidence

Targets with no stated sign (3):
- feoB (b3409), Fe2+ transporter FeoB: strong evidence
- feoC (b3410), predicted DNA-binding transcriptional regulator: strong evidence
- feoA (b3408), ferrous iron transport protein A: strong evidence
